ECHDC2 (Homo sapiens): relations recorded in Recon X
These relations were computed from reaction records, so a cited paper may support only one of the underlying steps.

ECHDC2 catalyses a step that follows the step catalysed by ACAD10 [PMID 2565344, 7558027, 9073515]; ACAD11 [PMID 2565344, 7558027, 9073515]; ACAD8 [PMID 2565344, 7558027, 9073515]; ACAD9 [PMID 2565344, 7558027, 9073515]; ACADM [PMID 2565344, 7558027, 9073515]; ACADS [PMID 2565344, 7558027, 9073515]; ACADSB [PMID 2565344, 7558027, 9073515]; ENTPD1 [PMID 3081514, 7558027, 9073515]; ENTPD3 [PMID 3081514, 7558027, 9073515]; ENTPD8 [PMID 3081514, 7558027, 9073515]; GCDH [PMID 7558027, 9073515]; HADH [PMID 7558027, 9073515, 17143551, 17143552]; HADHB [PMID 7558027, 9073515, 17143551, 17143552]; HSD17B10 [PMID 7558027, 9073515, 17143551, 17143552].
ECHDC2 catalyses a step that precedes the step catalysed by ENTPD1 [PMID 3081514, 7558027, 9073515]; ENTPD3 [PMID 3081514, 7558027, 9073515]; ENTPD8 [PMID 3081514, 7558027, 9073515]; HADH [PMID 7558027, 9073515, 17143551, 17143552]; HADHB [PMID 7558027, 9073515, 17143551, 17143552]; HSD17B10 [PMID 7558027, 9073515, 17143551, 17143552].
ECHDC2 controls consumption of (R)-3-hydroxybutanoyl-CoA(4-) [PMID 7558027, 9073515]; crotonoyl-CoA(4-) [PMID 7558027, 9073515].
ECHDC2 controls production of (R)-3-hydroxybutanoyl-CoA(4-) [PMID 7558027, 9073515]; crotonoyl-CoA(4-) [PMID 7558027, 9073515].